MNXR186539: reaction in the MetaNetX namespace

Reaction: CO2 + urolithin M5 = H(+) + 3,4,8,9,10-pentahydroxy-6-oxobenzo[c]chromene-1-carboxylate
Mass and charge balanced.

The same reaction in each source database:
- MetaCyc RXN-19213: 3,4,8,9,10-pentahydroxy-6-oxobenzo[c]chromene-1-carboxylate + H+ => urolithin M5 + CO2
- ModelSEED rxn45846: H+ + 3,4,8,9,10-pentahydroxy-6-oxobenzo[c]chromene-1-carboxylate = CO2 + urolithin M5
